MNXR193011: N-acetylglucosaminide alpha-(2,6)-sialyltransferase

Reaction: CMP + an N-acetyl-alpha-neuraminyl-(2->3)-beta-D-galactosyl-(1->3)-[N-acetyl-alpha-neuraminyl-(2->6)]-N-acetyl-beta-D-glucosaminyl-R = CMP-N-acetyl-beta-neuraminate + an N-acetyl-alpha-neuraminyl-(2->3)-beta-D-galactosyl-(1->3)-N-acetyl-beta-D-glucosaminyl-R
Not balanced or not checked.
EC numbers: 2.4.3.10 (N-acetylglucosaminide alpha-(2,6)-sialyltransferase)

The same reaction in each source database:
- MetaCyc RXN-21285: CMP-N-acetyl-beta-neuraminate + an N-acetyl-alpha-neuraminyl-(2->3)-beta-D-galactosyl-(1->3)-N-acetyl-beta-D-glucosaminyl-R => an N-acetyl-alpha-neuraminyl-(2->3)-beta-D-galactosyl-(1->3)-[N-acetyl-alpha-neuraminyl-(2->6)]-N-acetyl-beta-D-glucosaminyl-R + CMP + H+
